DRC12 (Homo sapiens): relations recorded in Comparative Toxicogenomics Database

DRC12 is affected by 17beta-estradiol [PMID 31614463]; 2-palmitoylglycerol [PMID 37199045]; aldehyde [PMID 25014914]; benzo[a]pyrene [PMID 27901495]; butanal [PMID 26079696]; entinostat [PMID 27188386]; pentanal [PMID 26079696]; propanal [PMID 26079696]; silicon dioxide [PMID 25895662]; urethane [PMID 28818685].